A KEGG ortholog group

The ortholog described above: RHH-type transcriptional regulator, rel operon repressor / antitoxin RelB
KEGG ortholog K18918
Symbol: relB

[Genes in model organisms]
  Escherichia coli K-12 MG1655: relB
